Recent Progress of Ferroptosis in Lung Diseases
Recent Progress of Ferroptosis in Lung Diseases. Shangjiang Yu, et al. Front Cell Dev Biol. 2021;9:789517. PMC8635032, F1

The regulatory pathways of ferroptosis. The figure shows the regulation pathway of ferroptosis, which can be simply summarized into two types. The first type is the metabolic pathways related to ferroptosis, such as iron metabolism, lipid metabolism and amino acid metabolism pathways; The second type is the signaling pathway related to ferroptosis, such as p53, Nrf2, FSP1 pathways. Glu: glutamic acid; GSH: glutathione; GSSG: oxidized glutathione; NADPH: nicotinamide adenine dinucleotide phosphate; GPX4: glutathione peroxidase 4; IL: Interleukin; TNF-α: tumor necrosis factor-α; RSL3: RAS-selective lethal 3; Nrf2: nuclear factor erythroid-derived 2; STAT3: signal transducer and activator of transcription-3; NQO-1: NADPH-quinone oxidoreductase-1; iASPP: inhibitor of apoptosis-stimulating protein of p53; SAT1: spermidine/spermine N1-acetyltransferase 1; LOXs: lipoxygenases; ROS: reactive oxygen species; FTH1: ferritin heavy chain 1; DMT1: divalent metal ion transporter-1 CoQ10: coenzyme Q10; Fpn: ferroportin; TfR: transferrin receptor; Ft: ferritin; LIP: labile iron pool; Lip-1: liproxstatin-1; Fer-1: ferrostatin-1; FSP1: ferroptosis suppressor protein 1.

Candidate Homo sapiens genes, from OCR of the figure and alias matching: BAP1, GPX4, STAT3, NQO1, FTH1, SAT1, ACSL4, LPCAT3
